20-OH-Leukotriene B4 <=> 20-COOH-Leukotriene B4
KEGG reaction R04616

Equation:
20-OH-Leukotriene B4 <=> 20-COOH-Leukotriene B4

Compounds:
* 20-OH-Leukotriene B4 (C04853, C20H32O5)
* 20-COOH-Leukotriene B4 (C05950, C20H30O6)

Substrate-product pairs:
* 20-OH-Leukotriene B4 / 20-COOH-Leukotriene B4 (RC00651)

Pathways:
* Arachidonic acid metabolism (map00590)

Comment:
* incomplete reaction
* possibly multi-step reaction
